MNXR110346: R06554

Reaction: daidzein = (2S)-liquiritigenin
Not balanced or not checked.

The same reaction in each source database:
- KEGG R06554: Liquiritigenin <=> Daidzein
- ModelSEED rxn04409 (R06554): Liquiritigenin = 3 H+ + Daidzein
